L-aspartate biosynthesis (MetaCyc pathway; reactions matched in BKMS-react)

1. L-aspartate + 2-oxoglutarate = oxaloacetate + L-glutamate
   enzyme: aspartate transaminase (EC 2.6.1.1) [Homo sapiens GOT1L1, GOT1, GOT2; Mus musculus Got1l1, Got1, Got2; Saccharomyces cerevisiae S288C AAT2, AAT1; Escherichia coli K-12 aspC; Arabidopsis thaliana ASP1, ASP2, ASP3, ASP4, ASP5, PAT; Bacillus subtilis subsp. subtilis str. 168 aspB, yhdR]; 4-aminobutyrate-2-oxoglutarate transaminase (EC 2.6.1.19) [Homo sapiens ABAT; Mus musculus Abat; Saccharomyces cerevisiae S288C UGA1; Escherichia coli K-12 gabT, puuE; Bacillus subtilis subsp. subtilis str. 168 gabT]; alanine transaminase (EC 2.6.1.2) [Homo sapiens GPT, GPT2; Mus musculus Gpt, Gpt2; Saccharomyces cerevisiae S288C ALT1; Escherichia coli K-12 alaA, alaC; Arabidopsis thaliana ALAAT1, ALAAT2, GGAT1, GGAT2]; 2-aminoadipate transaminase (EC 2.6.1.39) [Homo sapiens AADAT; Mus musculus Aadat; Saccharomyces cerevisiae S288C ARO8]; branched-chain-amino-acid transaminase (EC 2.6.1.42) [Homo sapiens BCAT1, BCAT2; Mus musculus Bcat1, Bcat2; Saccharomyces cerevisiae S288C BAT1, BAT2; Escherichia coli K-12 ilvE; Arabidopsis thaliana BCAT1, BCAT2, BCAT3, BCAT5, BCAT6; Bacillus subtilis subsp. subtilis str. 168 ilvE, ilvK]; tyrosine transaminase (EC 2.6.1.5) [Homo sapiens TAT; Mus musculus Tat; Arabidopsis thaliana ISS1, TAT]; aromatic-amino-acid transaminase (EC 2.6.1.57) [Saccharomyces cerevisiae S288C ARO8, ARO9; Escherichia coli K-12 tyrB]; cysteine-conjugate transaminase (EC 2.6.1.75); aspartate-prephenate aminotransferase (EC 2.6.1.78) [Arabidopsis thaliana PAT]; glutamate-prephenate aminotransferase (EC 2.6.1.79) [Arabidopsis thaliana PAT]
   note: natural substrates
   ids: KEGG R00355; MetaCyc ASPAMINOTRANS-RXN,RXN-13697; SABIO-RK 825; BRENDA BR47671,BS377429
Gene names in square brackets are Swiss-Prot proteins with that EC number.